MNXR195290: phosphoribosylanthranilate isomerase

Reaction: TrpF + N-(5-phospho-beta-D-ribosyl)anthranilate = Enzyme-ligand complex
Not balanced or not checked.
Compounds:
- TrpF (MNXM1137566; sabiorkM:32407)
- N-(5-phospho-beta-D-ribosyl)anthranilate (MNXM1489; chebi:18277), C12H13NO9P, charge -3, SMILES O=C([O-])C1=C(N[C@@H]2O[C@H](COP(=O)([O-])[O-])[C@@H](O)[C@H]2O)C=CC=C1
- Enzyme-ligand complex (MNXM162296; sabiorkM:29030)
EC numbers: 5.3.1.24 (phosphoribosylanthranilate isomerase)

The same reaction in each source database:
- SABIO-RK 15930: N-(5-Phospho-D-ribosyl)anthranilate + TrpF = Enzyme-ligand complex
